CTP biosynthesis via de novo pathway in Mycobacterium leprae (strain TN)

Class: Pyrimidine metabolism

Sub-pathway: UDP from UMP (UMPK route)
Step 1 of 1: Uridylate kinase, gene pyrH (ML1591), UniProt O33045, EC 2.7.4.22
  UMP + ATP = UDP + ADP [RHEA:24400]
  Regulation: Inhibited by UTP.
  Location: Cytoplasm
  Evidence for the pathway: by sequence model

Sub-pathway: CTP from UDP
Step 2 of 2: CTP synthase, gene pyrG (ML1363), UniProt P53529, EC 6.3.4.2
  UTP + L-glutamine + ATP + H2O = CTP + L-glutamate + ADP + phosphate + 2 H(+) [RHEA:26426]
  L-glutamine + H2O = L-glutamate + NH4(+) [RHEA:15889]
  UTP + NH4(+) + ATP = CTP + ADP + phosphate + 2 H(+) [RHEA:16597]
  Regulation: Allosterically activated by GTP, when glutamine is the substrate; GTP has no effect on the reaction when ammonia is the substrate. The allosteric effector GTP functions by stabilizing the protein conformation that binds the tetrahedral intermediate(s) formed during glutamine hydrolysis. Inhibited by the product CTP, via allosteric rather than competitive inhibition.
  Evidence for the pathway: by sequence model
